TEC: innate immunity interactions
Curated in InnateDB. Organism: Homo sapiens.

IKBKG interacts with TEC (physical association). protein array, PMID 20098747